Regulon: T-box(Phe) regulon
Species: Lactobacillus casei ATCC 334
Database: RegPrecise 3
Biological process: Amino acid metabolism
Effector: Phe-tRNA
Regulator family: RF00230
Regulog: T-box(Phe) - Lactobacillaceae
Regulator type: RNA regulatory element
Size: 2 genes in 1 operons
Method: comparative genomics reconstruction; positions are relative to the first gene's start codon

Regulated operons:
Operon pheS-pheT
  Element: CGTAAAAACGATGAC... at -298 (score 69.3)
  pheS (LSEI_1672): Phenylalanyl-tRNA synthetase alpha chain (EC 6.1.1.20)
  pheT (LSEI_1671): Phenylalanyl-tRNA synthetase beta chain (EC 6.1.1.20)
